5-n-butyl-pyrazolo(1,5-a)pyrimidine
Rattus norvegicus, Comparative Toxicogenomics Database, MeSH C547858

Interactions in context:
- CYP1A2 protein results in increased glutathionylation of 5-n-butyl-pyrazolo(1,5-a)pyrimidine (PMID 19928966)
- CYP1A2 protein results in increased metabolism of 5-n-butyl-pyrazolo(1,5-a)pyrimidine (PMID 19138062)
